Organism: Mus musculus
Source: PhosphoSitePlus regulatory sites

Modified sites with a known effect (2):
- T42 phosphorylation: YAKGRKDtFLCYEVT | domain APOBEC2 | function: enzymatic activity, induced | PMID 24453360
- S128 phosphorylation: NLSLDIFsSRLYNVQ | domain APOBEC2 | function: enzymatic activity, induced | PMID 24453360

Protein: Apobec3 (apolipoprotein B mRNA editing enzyme, catalytic polypeptide 3)
Protein type: EC 3.5.4.-; Hydrolase; RNA-binding
UniProt: Q99J72-3
